serine/threonine-protein kinase Stk1
KEGG ortholog K11916
Symbol: stk1
EC: 2.7.11.-

## Functional classification
KEGG Orthology (KO) > Brite Hierarchies > Protein families: signaling and cellular processes > Secretion system
Secretion system > Type VI secretion system > Imp/Vas secretion system related proteins

## Genes in model organisms
Pseudomonas aeruginosa PAO1: stk1

## Cross-references
COG: COG0515

## References
Filloux A et al. The bacterial type VI secretion machine: yet another player for protein transport across membranes. Microbiology 154:1570-83 (2008) doi:10.1099/mic.0.2008/016840-0
